Negative feedback loop regulates asymmetric localisation

Organism: Drosophila melanogaster
Source: Reactome R-DME-350369

Spatzle (SPZ) dimer binding leads to Toll (TL) receptor homodimerisation and activation.
Evidence (PubMed): 17563758, 17574020

Parent pathway: Planar Cell Polarity pathway

Steps (the source gives no order):

(1) DGO binds to PK
DGO + PK → PK:DGO
Location: cytosol
In the cytosol, Diego (DGO) can bind to Prickle (PK). This may result in there being less DGO to bind to and stabilise the Frizzled (FZ):Dishevelled (DSH) complex.
Where:
  PK:DGO = complex of PK, DGO
Evidence (PubMed): 15306567
Follows, from another pathway: Extracellular domains of STAN bind to each other in adjacent cells (in Homo-/heterophilic binding of transmembrane components)

(2) PK binds to DSH
DSH + PK → PK:DSH
Location: cytosol
The PET/LIM domain of Prickle (PK) interacts with DEP domain and C-terminus of Dishevelled (DSH). The DEP domain is required by DSH for membrane localisation. Binding of Diego (DGO) and PK to DSH is mutually exclusive. PK binding to DSH prevents FZ PCP signalling.
Where:
  PK:DSH = complex of DSH, PK
Evidence (PubMed): 15937478, 12015986
Follows, from another pathway: Extracellular domains of STAN bind to each other in adjacent cells (in Homo-/heterophilic binding of transmembrane components)

Participating genes (3): dgo, dsh, pk